methacrylonitrile
Rattus norvegicus, Comparative Toxicogenomics Database, MeSH C008385

Methacrylonitrile results in decreased activity of protein:
- Cat (PMID 15865260)

Methacrylonitrile results in increased activity of protein:
- Cyp2e1 (PMID 11939710)

Methacrylonitrile results in increased expression of mRNA:
- Cyp2e1 (PMID 11939710)

Methacrylonitrile results in increased expression of protein:
- Cyp2e1 (PMID 11939710)
